Organism: Burkholderia cenocepacia (strain HI2424)

Member: Glycerol-3-phosphate dehydrogenase [NAD(P)+], gene gpsA (Bcen2424_2853), UniProt A0KAS6, EC 1.1.1.94
  dihydroxyacetone phosphate + NADH + H(+) => sn-glycerol 3-phosphate + NAD(+) [RHEA:11092]
  dihydroxyacetone phosphate + NADPH + H(+) => sn-glycerol 3-phosphate + NADP(+) [RHEA:11096]
  Location: Cytoplasm
  Function: Catalyzes the reduction of the glycolytic intermediate dihydroxyacetone phosphate (DHAP) to sn-glycerol 3-phosphate (G3P), the key precursor for phospholipid synthesis.
  Evidence for the pathway: by sequence model

Pathway: glycerophospholipid metabolism (membrane lipid metabolism) in Burkholderia cenocepacia (strain HI2424).
